OptFlux repository model iAL1006: Peroxisomal beta oxidation (even)
Organism: an organism that the file does not name
24 reactions and 9 genes.

1. peroxisomal fatty-acyl coenzyme A oxidase (r0974), EC 1.3.3.6
   O2_O2 + icosanoyl-CoA_C41H74N7O17P3S => trans-C20-2-enoyl-CoA_C41H72N7O17P3S + H2O2_H2O2  (peroxisome)
   Genes: Pc13g14410

2. enoyl-CoA hydratase (r0976), EC 4.2.1.17
   trans-C20-2-enoyl-CoA_C41H72N7O17P3S + H2O_H2O => 3-hydroxyicosanoyl-CoA_C41H74N7O18P3S  (peroxisome)
   Genes: ((Pc22g25120 or Pc22g21270) or Pc22g22390) or Pc12g14790

3. 3-hydroxyacyl-CoA dehydrogenase (r0978), EC 1.1.1.35
   3-hydroxyicosanoyl-CoA_C41H74N7O18P3S + NAD(+)_C21H27N7O14P2 => 3-oxoicosanoyl-CoA_C41H72N7O18P3S + NADH_C21H29N7O14P2  (peroxisome)
   Genes: Pc22g00240

4. acetyl-CoA C-acyltransferase (r0980), EC 2.3.1.16
   3-oxoicosanoyl-CoA_C41H72N7O18P3S + coenzyme A_C21H36N7O16P3S => acetyl-CoA_C23H38N7O17P3S + stearoyl-CoA_C39H70N7O17P3S  (peroxisome)
   Genes: (((Pc15g00410 or Pc13g12930) or Pc21g04680) or Pc15g00410) or Pc13g12930

5. peroxisomal fatty-acyl coenzyme A oxidase (r0973), EC 1.3.3.6
   stearoyl-CoA_C39H70N7O17P3S + O2_O2 => H2O2_H2O2 + trans-octadec-2-enoyl-CoA_C39H68N7O17P3S  (peroxisome)
   Genes: Pc13g14410

6. enoyl-CoA hydratase (r0975), EC 4.2.1.17
   H2O_H2O + trans-octadec-2-enoyl-CoA_C39H68N7O17P3S => 3-hydroxystearoyl-CoA_C39H70N7O18P3S  (peroxisome)
   Genes: ((Pc22g25120 or Pc22g21270) or Pc22g22390) or Pc12g14790

7. 3-hydroxyacyl-CoA dehydrogenase (r0977), EC 1.1.1.35
   3-hydroxystearoyl-CoA_C39H70N7O18P3S + NAD(+)_C21H27N7O14P2 => 3-oxostearoyl-CoA_C39H68N7O18P3S + NADH_C21H29N7O14P2  (peroxisome)
   Genes: Pc22g00240

8. acetyl-CoA C-acyltransferase (r0979), EC 2.3.1.16
   3-oxostearoyl-CoA_C39H68N7O18P3S + coenzyme A_C21H36N7O16P3S => palmitoyl-CoA_C37H66N7O17P3S + acetyl-CoA_C23H38N7O17P3S  (peroxisome)
   Genes: (((Pc15g00410 or Pc13g12930) or Pc21g04680) or Pc15g00410) or Pc13g12930

9. peroxisomal fatty-acyl coenzyme A oxidase (r0981), EC 1.3.3.6
   palmitoyl-CoA_C37H66N7O17P3S + O2_O2 => H2O2_H2O2 + trans-hexadec-2-enoyl-CoA_C37H64N7O17P3S  (peroxisome)
   Genes: Pc13g14410

10. enoyl-CoA hydratase (r0982), EC 4.2.1.17
   H2O_H2O + trans-hexadec-2-enoyl-CoA_C37H64N7O17P3S => 3-hydroxypalmitoyl-CoA_C37H66N7O18P3S  (peroxisome)
   Genes: ((Pc22g25120 or Pc22g21270) or Pc22g22390) or Pc12g14790

11. 3-hydroxyacyl-CoA dehydrogenase (r0959), EC 1.1.1.35
   3-hydroxypalmitoyl-CoA_C37H66N7O18P3S + NAD(+)_C21H27N7O14P2 => 3-oxopalmitoyl-CoA_C37H64N7O18P3S + NADH_C21H29N7O14P2  (peroxisome)
   Genes: Pc22g00240

12. acetyl-CoA C-acyltransferase (r0960), EC 2.3.1.16
   coenzyme A_C21H36N7O16P3S + 3-oxopalmitoyl-CoA_C37H64N7O18P3S => acetyl-CoA_C23H38N7O17P3S + myristoyl-CoA_C35H62N7O17P3S  (peroxisome)
   Genes: (((Pc15g00410 or Pc13g12930) or Pc21g04680) or Pc15g00410) or Pc13g12930

13. peroxisomal fatty-acyl coenzyme A oxidase (r0961), EC 1.3.3.6
   O2_O2 + myristoyl-CoA_C35H62N7O17P3S => H2O2_H2O2 + trans-tetradec-2-enoyl-CoA_C35H60N7O17P3S  (peroxisome)
   Genes: Pc13g14410

14. enoyl-CoA hydratase (r0962), EC 4.2.1.17
   H2O_H2O + trans-tetradec-2-enoyl-CoA_C35H60N7O17P3S => 3-hydroxymyristoyl-CoA_C35H62N7O18P3S  (peroxisome)
   Genes: ((Pc22g25120 or Pc22g21270) or Pc22g22390) or Pc12g14790

15. 3-hydroxyacyl-CoA dehydrogenase (r0963), EC 1.1.1.35
   NAD(+)_C21H27N7O14P2 + 3-hydroxymyristoyl-CoA_C35H62N7O18P3S => NADH_C21H29N7O14P2 + 3-oxomyristoyl-CoA_C35H60N7O18P3S  (peroxisome)
   Genes: Pc22g00240

16. acetyl-CoA C-acyltransferase (r0964), EC 2.3.1.16
   coenzyme A_C21H36N7O16P3S + 3-oxomyristoyl-CoA_C35H60N7O18P3S => acetyl-CoA_C23H38N7O17P3S + lauroyl-CoA_C33H58N7O17P3S  (peroxisome)
   Genes: (((Pc15g00410 or Pc13g12930) or Pc21g04680) or Pc15g00410) or Pc13g12930

17. peroxisomal fatty-acyl coenzyme A oxidase (r0965), EC 1.3.3.6
   lauroyl-CoA_C33H58N7O17P3S + O2_O2 => trans-dodec-2-enoyl-CoA_C33H56N7O17P3S + H2O2_H2O2  (peroxisome)
   Genes: Pc13g14410

18. enoyl-CoA hydratase (r0966), EC 4.2.1.17
   trans-dodec-2-enoyl-CoA_C33H56N7O17P3S + H2O_H2O => 3-hydroxylauroyl-CoA_C33H58N7O18P3S  (peroxisome)
   Genes: ((Pc22g25120 or Pc22g21270) or Pc22g22390) or Pc12g14790

19. 3-hydroxyacyl-CoA dehydrogenase (r0967), EC 1.1.1.35
   3-hydroxylauroyl-CoA_C33H58N7O18P3S + NAD(+)_C21H27N7O14P2 => 3-oxolauroyl-CoA_C33H56N7O18P3S + NADH_C21H29N7O14P2  (peroxisome)
   Genes: Pc22g00240

20. acetyl-CoA C-acyltransferase (r0968), EC 2.3.1.16
   3-oxolauroyl-CoA_C33H56N7O18P3S + coenzyme A_C21H36N7O16P3S => acetyl-CoA_C23H38N7O17P3S + decanoyl-CoA_C31H54N7O17P3S  (peroxisome)
   Genes: (((Pc15g00410 or Pc13g12930) or Pc21g04680) or Pc15g00410) or Pc13g12930

21. peroxisomal fatty-acyl coenzyme A oxidase (r0969), EC 1.3.3.6
   decanoyl-CoA_C31H54N7O17P3S + O2_O2 => H2O2_H2O2 + trans-dec-2-enoyl-CoA_C31H52N7O17P3S  (peroxisome)
   Genes: Pc13g14410

22. enoyl-CoA hydratase (r0970), EC 4.2.1.17
   H2O_H2O + trans-dec-2-enoyl-CoA_C31H52N7O17P3S => 3-hydroxydecanoyl-CoA_C31H54N7O18P3S  (peroxisome)
   Genes: ((Pc22g25120 or Pc22g21270) or Pc22g22390) or Pc12g14790

23. 3-hydroxyacyl-CoA dehydrogenase (r0971), EC 1.1.1.35
   NAD(+)_C21H27N7O14P2 + 3-hydroxydecanoyl-CoA_C31H54N7O18P3S => 3-oxodecanoyl-CoA_C31H52N7O18P3S + NADH_C21H29N7O14P2  (peroxisome)
   Genes: Pc22g00240

24. acetyl-CoA C-acyltransferase (r0972), EC 2.3.1.16
   3-oxodecanoyl-CoA_C31H52N7O18P3S + coenzyme A_C21H36N7O16P3S => acetyl-CoA_C23H38N7O17P3S + octanoyl-CoA_C29H50N7O17P3S  (peroxisome)
   Genes: (((Pc15g00410 or Pc13g12930) or Pc21g04680) or Pc15g00410) or Pc13g12930